EC 1.11.1.5: cytochrome-c peroxidase (BRENDA) (part 5 of 6)
Reaction: 2 ferrocytochrome c + H2O2 = 2 ferricytochrome c + 2 H2O

Variants (continued):
- W51H/H52L (altered electronic absorption spectra, indicating that the heme group in the mutants is six-coordinate rather than five-coordinate as it is in wild-type cytochrome c peroxidase, weaker effect on cyanide binding, with the cyanide affinity only 2-8times weaker than for cytochrome c peroxidase); Saccharomyces cerevisiae [Foshay 2009]
- W51H/H52W (altered electronic absorption spectra, indicating that the heme group in the mutants is six-coordinate rather than five-coordinate as it is in wild-type cytochrome c peroxidase, weaker effect on cyanide binding, with the cyanide affinity only 2-8times weaker than for cytochrome c peroxidase); Saccharomyces cerevisiae [Foshay 2009]
- W94A (less than 1% activity compared to the wild type enzyme, the mutant retains the normal six-coordinate heme structures); Pseudomonas aeruginosa [Lee 2007]
- W94A (less than 1% of wild-type activity. Six-coordinate heme structure similar to wild-type); Pseudomonas aeruginosa [Lee 2007]
- W97A (no enzymatic activity. W97 is the mediator of intramolecular electron transfer of the enzyme); Rhodobacter capsulatus [De Smet 2006]
- W97F (no enzymatic activity. W97 is the mediator of intramolecular electron transfer of the enzyme); Rhodobacter capsulatus [De Smet 2006]
- Y229W (mutant designed to incorporate a Trp-based extension to move oxidizing equivalents from the heme to the protein surface. Mutant is able to oxidize veratryl alcohol substrate with turnover numbers greater than wild type); Saccharomyces cerevisiae [Field 2017]
- Y36A (site-directed mutagenesis, Tyr36 directly blocks the equivalent ascorbate binding site in CcP and was therefore replaced with a less bulky residue); Saccharomyces cerevisiae [Murphy 2008]
- Y36A/N184R (site-directed mutagenesis, no significant spectroscopic changes on reaction with stoichiometric or higher amounts of H2O2 are seen); Saccharomyces cerevisiae [Murphy 2008]
- Y36A/N184R/W191F (site-directed mutagenesis, cytochrome c peroxidase enzyme can duplicate the substrate binding properties of ascorbate peroxidase through the introduction of relatively modest structural changes at Tyr36 and Asn184, no evidence for a porphyrin pi-cation radical); Saccharomyces cerevisiae [Murphy 2008]
- Y36A/W191F (site-directed mutagenesis, no significant spectroscopic changes on reaction with stoichiometric or higher amounts of H2O2 are seen); Saccharomyces cerevisiae [Murphy 2008]
- Y39A (site-directed mutagenesis, mutation has a destabilizing effect on binding); Saccharomyces cerevisiae [Volkov 2009]

Subunits:
- CcpA three-dimensional structure analysis, overview; Shewanella oneidensis [Schuetz 2011]
- dimerization of wild-type enzyme is observed at H2O2/enzyme ratios of 3 and 10. W191F mutant dimerizes irrespectively of the H2O2/enzyme ratio. W51F mutant exhibits extensive dimerization on H2O2 oxidation and formation of higher molecular weight polymeric species indicating nonspecific crosslinking; Escherichia coli [Tsaprailis 2003]
- expression of two protein after induction of the enzyme expression, 45000 Da and 47000 Da, SDS-PAGE. The 45000 Da protein is solubilized in 0.1% sodium deoxycholate, which indicates that the protein is only loosely associated with the membrane. The 47000 Da protein is probably initially synthesized with a signal peptide that is later cleaved; Neisseria gonorrhoeae [Turner 2003]
- in the presence of added Ca2+ or higher protein concentrations, the enzyme partially shifts to a higher state of aggregation, presumably tetramer; Pseudomonas stutzeri [Timoteo 2003]
- pair of dimers related by local dyads. Functional dimers can dimerize; Pseudomonas stutzeri [Bonifacio 2003]
- recombinant His-tagged enzyme is used for structure analysis by multidimensional NMR spectroscopy, structure modeling, overview; Saccharomyces cerevisiae [Volkov 2013]
- three-dimensional structure of MacA by molecular replacement, model building, overview; Geobacter sulfurreducens [Seidel 2012]
- x * 34418, mass spectrometry; Saccharomyces cerevisiae [Volkov 2013]
- x ? 78000, calculated, mature protein, x * 80000, SDS-PAGE; Methylococcus capsulatus [Karlsen 2005]
- dimer; Geobacter sulfurreducens [Hoffmann 2009]
- dimer (2 * 36500, SDS-PAGE); Marinobacter nauticus [Alves 1999]
- dimer (2 * 37500, SDS-PAGE); Methylococcus capsulatus [Zahn 1997]
- dimer (2 * 44000, SDS-PAGE); Nitrosomonas europaea [Arciero 1994]
- dimer (SDS-PAGE, wild type and W191F mutant enzymes); Escherichia coli [Tsaprailis 2003]
- dimer (in the presence of Ca2+, sedimentation equilibrium analysis); Paracoccus denitrificans [Pettigrew 2003]
- dimer (the dimer is stabilized by hydrophobic interactions between both C-terminal coiled coils of the two monomers. There are also hydrophobic interactions among residues 39-66. The presence of Ca2+ triggers conformational changes, which contribute to stronger interactions within the dimer); Marinobacter nauticus [Dias 2004]
- dimer (ultracentrifugation, untreated enzyme); Pseudomonas stutzeri [Timoteo 2003]
- heterodimer (SDS-PAGE, H2O2 oxidation induces heterodimerization between cytochrome c and both wild-type and W191F enzymes, but not with W51F mutant); Escherichia coli [Tsaprailis 2003]
- homodimer (2 * 37500, dihemic subunits); Paracoccus pantotrophus [de Sousa 2007]
- homodimer (crystal analysis); Nitrosomonas europaea [Shimizu 2001]
- monomer (1 * 32500, SDS-PAGE); Saccharomyces cerevisiae [Takio 1980a]
- monomer (with no addition of Ca2+, the monomer/dimer ratio is shifted toward the monomeric form, sedimentation equilibrium analysis); Paracoccus denitrificans [Pettigrew 2003]
- monomer or dimer (the enzyme exhibits a monomer-dimer equilibrium that is dependent not only on the presence of calcium ions but also on pH, ionic strength, and protein concentration); Paracoccus pantotrophus [Pauleta 2008]
- polymer (SDS-PAGE, W51F mutant); Escherichia coli [Tsaprailis 2003]
- trimer (SDS-PAGE, W51F mutant); Escherichia coli [Tsaprailis 2003]

Molecular weight:
- mutant W191F molecular weight 34196 Da after treatment with H2O2, covalent attachment of the heme (617 Da) to the apoenzyme (33561 Da); Saccharomyces cerevisiae [Pipirou 2009]
- 108000 Da (sedimentation velocity ultracentrifugation, with Paracoccus cytochrome c ratio of 4 to 1); Paracoccus denitrificans [Pettigrew 2003]
- 32000 Da (gel filtration); Acidithiobacillus thiooxidans [Tano 1977]
- 32000 Da (sedimentation equilibrium analysis, in the presence of 1 mM EGTA, pH 7.5); Paracoccus denitrificans [Pettigrew 2003]
- 32500 Da (1 * 32500, SDS-PAGE); Saccharomyces cerevisiae [Takio 1980a]
- 33560 Da (MALDI-TOF); Saccharomyces cerevisiae [Pipirou 2009]
- 34000 Da (DocA, SDS-PAGE); Campylobacter jejuni [Bingham-Ramos 2008]
- 34100-35240 Da (amino acid composition of tryptic peptides); Saccharomyces cerevisiae [Takio 1980a]
- 34100-35240 Da (amino acid sequence of apoprotein: 33419, of holoenzyme: 34036); Saccharomyces cerevisiae [Takio 1980b]
- 34100-35240 Da (sedimentation and diffusion constants, partial specific volume); Saccharomyces cerevisiae [Yonetani 1976, Ellfork 1967]
- 34418 Da (x * 34418, mass spectrometry); Saccharomyces cerevisiae [Volkov 2013]
- 36000 Da (SDS-PAGE); Pseudomonas stutzeri [Goodhew 1990]
- 36230 Da (calculated); Pseudomonas aeruginosa [Samyn 1995]
- 36250 Da (electrospray mass spectrometry); Pseudomonas aeruginosa [Samyn 1995]
- 36270 Da (MALDI-TOF mass spectrometry); Pseudomonas aeruginosa [Hsiao 2007]
- 36500 Da (2 * 36500, SDS-PAGE); Marinobacter nauticus [Alves 1999]
- 36580 Da (electrospray mass spectrometry); Marinobacter nauticus [Alves 1999]
- 37000 Da (Cjj0382, SDS-PAGE); Campylobacter jejuni [Bingham-Ramos 2008]
- 37500 Da (2 * 37500, SDS-PAGE); Methylococcus capsulatus [Zahn 1997]
- 37500 Da (2 * 37500, dihemic subunits); Paracoccus pantotrophus [de Sousa 2007]
- 37510 Da (electrospray mass spectrometry); Paracoccus denitrificans [Hu 1997]
- 37510 Da (predicted from cDNA sequence for monomer); Paracoccus denitrificans [Pettigrew 2003]
- 39570 Da (calculated from amino acid composition); Paracoccus denitrificans [Gilmour 1993]
- 42000 Da (SDS-PAGE); Paracoccus denitrificans [Goodhew 1990]
- 44000 Da (2 * 44000, SDS-PAGE); Nitrosomonas europaea [Arciero 1994]
- 44000 Da (amino acid analysis); Pseudomonas aeruginosa [Soininen 1973]
- 48000 Da (sedimentation equilibrium analysis, 0.002 mM protein, pH 6); Paracoccus denitrificans [Pettigrew 2003]
- 51000 Da (sedimentation velocity experiments, in the presence of EGTA); Pseudomonas stutzeri [Timoteo 2003]
- 54000 Da (sedimentation equilibrium analysis, 0.01 mM protein, pH 6); Paracoccus denitrificans [Pettigrew 2003]
- 57500 Da (gel filtration); Marinobacter nauticus [Alves 1999]
- 57500 Da (gel filtration chromatography); Marinobacter nauticus [Alves 1999]
- 59100 Da (sedimentation equilibrium analysis, 0.04 mM protein, pH 6); Paracoccus denitrificans [Pettigrew 2003]
- 63000 Da (gel filtration); Pseudomonas denitrificans (nom. rej.) [Coulson 1979]
- 67000 Da (sedimentation velocity experiments, untreated enzyme); Pseudomonas stutzeri [Timoteo 2003]
- 68700 Da (sedimentation equilibrium analysis, 0.04 mM protein, in the presence of 2 mM Ca2+, pH 6); Paracoccus denitrificans [Pettigrew 2003]
- 69100 Da (sedimentation equilibrium analysis, 0.01 mM protein, in the presence of 2 mM Ca2+, pH 6); Paracoccus denitrificans [Pettigrew 2003]
- 70000 Da (gel filtration); Escherichia coli [Tsaprailis 2003]
- 72500 Da (sedimentation equilibrium analysis, 0.002 mM protein, in the presence of 2 mM Ca2+, pH 6); Paracoccus denitrificans [Pettigrew 2003]
- 73000 Da (sedimentation equilibrium analysis, in the presence of 5 mM Ca2+, pH 7.5); Paracoccus denitrificans [Pettigrew 2003]
- 75000 Da (SDS-PAGE); Paracoccus pantotrophus [de Sousa 2007]
- 75030 Da (predicted from cDNA sequence for dimer); Paracoccus denitrificans [Pettigrew 2003]
- 78000-80000 Da (gel filtration); Methylococcus capsulatus [Zahn 1997]
- 80000 Da (sedimentation velocity experiments, in the presence of Ca2+); Pseudomonas stutzeri [Timoteo 2003]
- 80000 Da (x ? 78000, calculated, mature protein, x * 80000, SDS-PAGE); Methylococcus capsulatus [Karlsen 2005]
- 87000 Da (sedimentation velocity experiments, at higher protein concentrations); Pseudomonas stutzeri [Timoteo 2003]
- 90000 Da (gel filtration); Nitrosomonas europaea [Arciero 1994]
- 94000 Da (sedimentation velocity ultracentrifugation, with enzyme/horse heart cytochrome c ratio of 4 to 1); Paracoccus denitrificans [Pettigrew 2003]

pH optimum:
- 5.5; Geobacter sulfurreducens [Hoffmann 2009]
- 6 (assay at); Shewanella oneidensis, Saccharomyces cerevisiae [Pulcu 2012, Volkov 2013, Bidwai 2013]
- 7 (assay at); Saccharomyces cerevisiae [Erman 2013, Martins 2013]
- 7.5 (assay at); Shewanella oneidensis [Schuetz 2011]

pH range:
- 3-10 (by using the maximum current in the cathodic and anodic halfscans in the course of altering the pH a shift in potential is observed, at pH 7, a single redox couple (I) is dominant, but at more acidic pH values, a second couple (II) is clearly discernible at a more positive value of potential); Pseudomonas aeruginosa [Becker 2009]
- 4-8.6 (the association rate constant for the binding of cyanide to H52L mutant varies almost 4 orders of magnitude in this pH range. Above pH 8 cyanide binds more rapidly to H52L mutant than to wild-type enzyme); Saccharomyces cerevisiae [Bidwai 2003]
- 5-7; Pseudomonas aeruginosa [Foote 1983]
- 5-8; Geobacter sulfurreducens [Hoffmann 2009]

Temperature optimum:
- 22 °C (assay at); Saccharomyces cerevisiae [Volkov 2013]
- 23 °C (assay at); Shewanella oneidensis [Pulcu 2012]
- 25 °C (assay at); Saccharomyces cerevisiae [Bidwai 2013, Erman 2013]
- 30 °C (assay at); Saccharomyces cerevisiae [Martins 2013]

pH stability:
- 2-10; Acidithiobacillus thiooxidans [Tano 1977]
- 3-10 (by using the maximum current in the cathodic and anodic halfscans in the course of altering the pH a shift in potential is observed, at pH 7, a single redox couple (I) is dominant, but at more acidic pH values, a second couple (II) is clearly discernible at a more positive value of potential); Pseudomonas aeruginosa [Becker 2009]
- 4-8 (mutants W51H, W51H/H52W and W51H/H52L are significantly less stable at pH 4.0 than wild-type cytochrome c peroxidase, at pH 4, the Soret band of the spectra for all three mutants undergoes a loss of absorptivity, suggesting the beginning of acid denaturation); Saccharomyces cerevisiae [Foshay 2009]
- 8 (CCP is not stable above pH 8.0); Saccharomyces cerevisiae [Meharenna 2010]

Thermal stability:
- 56.1 °C (melting temperature, apo CcP); Saccharomyces cerevisiae [Sterckx 2014]
- 58 °C (melting temperature, holo CcP); Saccharomyces cerevisiae [Sterckx 2014]
- 70 °C (15 min, 80% loss of peroxidizing activity, 50% loss of NADH oxidizing activity); Acidithiobacillus thiooxidans [Tano 1977]
- 90 °C (inactivation); Acidithiobacillus thiooxidans [Tano 1977]

Stability:
- crystals stable in water-saturated atmosphere for more than 5 h at 23°C; Saccharomyces cerevisiae [Yonetani 1966a]
- in presence of guanidinium HCl, both apo and holo CcP exhibit single transitions, with midpoints of 1.34 M and 1.40 M for apo and holo CcP, rrespectively; Saccharomyces cerevisiae [Sterckx 2014]
- in presence of urea, the transition midpoint is 4.12 M for apo CcP and 3.72 M for the holo protein; Saccharomyces cerevisiae [Sterckx 2014]
- no dimerization after 7 years; Saccharomyces cerevisiae [Takio 1980a]
- unstable during degassing under vacuum except in presence of detergent; Pseudomonas aeruginosa [Foote 1983]

Storage:
- -20°C, 0.1 M phosphate buffer, pH 7.0, two months; Acidithiobacillus thiooxidans [Tano 1977]
- -20°C, 0.5 M phosphate buffer, pH 6; Saccharomyces cerevisiae [Yonetani 1965]

Oxidation stability:
- while the wild-type CcP is very stable to oxidative degradation by excess hydrogen peroxide, CcP mutant R48A/W51A/H52A is inactivated within four cycles of the peroxygenase reaction; Saccharomyces cerevisiae [Erman 2013]

Crystal structure:
- apo and holo CcP exhibit very similar structural, hydrodynamic, and thermodynamic properties. Apo CcP is more expanded in solution, displays a number of characteristics associated with a molten globule state, and does not form an unfolding intermediate during thermal and chemical denaturation; Saccharomyces cerevisiae [Sterckx 2014]
- apo- and holoenzyme; Saccharomyces pastorianus, Saccharomyces cerevisiae [Yonetani 1976, Yonetani 1966a, Yonetani 1967]
- crystal structure; Saccharomyces cerevisiae [Finzel 1984]
- diffraction limit 2.5 A; Pseudomonas aeruginosa [Fulop 1993]
- enzyme in complex with wild-type cytochrome c or cytochrome c mutant DELTA10LmCytc, hanging-drop vapour diffusion method, protein in 40 mM potassium phosphate, pH 6.5, 32-33% pentaerythritol ethoxylate and 4% acetone as precipitant, X-ray diffraction structure determination and analysis at 1.84-2.29 A resolution; Leishmania major [Jasion 2012b]
- fully oxidized form, reveals that a segment of 10 amino acids near the peroxide binding site is disordered in all four molecules of the asymmetric unit of the crystal. Flexibility in this part of the molecular scaffold correlates with the levels of activity seen in cytochrome c peroxidases characterized so far; Rhodobacter capsulatus [De Smet 2006]
- hanging-drop vapour-diffusion method; Rhodobacter capsulatus, Paracoccus denitrificans [De Smet 2002, Echalier 2004]
- microdialysis, in 500 mM potassium phosphate, pH 6.0, against 50 mM potassium phosphate, pH 6.0, containing 30% 2-methyl-2,4-pentanediol; Saccharomyces cerevisiae [Metcalfe 2008]
- modified enzyme; Saccharomyces cerevisiae [Musah 1997, Vitello 1993]
- of iron-free enzyme, removal of iron has no effect on porphyrin geometry and distortion, indicating that iron coordination is not responsible for prophyrin conformation. Iron depletion leads to changes in solvent structure in the distal pocket which result in changes in the distal H52 acid-base catalyst; Saccharomyces cerevisiae [Bhaskar 2005]
- of mutant D37E/V45E/H181E in a metal-free form and with Co2+ at the designed Mn2+ site, mutant is a close structural model of the Mn2+ binding site in manganese peroxidase; Phanerodontia chrysosporium [Pfister 2007]
- protein channel mutant with surrogate protein (N-benzimidazole-propionic acid)-Gly-Ala-Ala (BzGAA), vapor diffusion, 200 mM KPi, 25% MPD, pH 6.0, temperature 282K, space group P212121, resolution 1.6 A; Saccharomyces cerevisiae [Hays Putnam 2009]
- purified recombinant Strep-tagged mutant enzyme H93G, and wild-type enzyme in reduced, oxidized, and semireduced states, sitting drop vapor diffusion method, 0.001 ml of 7.5 mg/ml protein is mixed with 0.001 ml of reservoir solution containing for the oxidized enzyme 0.1 M ammonium acetate buffer, pH 5.5, 1.3 M Na/K phosphate and 6% v/v of ethanol, for the ascorbate reduced enzyme 0.1 M HEPES/NaOH buffer, pH 7.5, 0.2 M ammonium acetate, and 25% w/v PEG 3350, and for the dithionite reduced enzyme 0.1 M sodium citrate buffer, pH 5.6, and 1 M ammonium phosphate, mutant MacA_H93G crystals are obtained in 1 M ammonium sulfate, pH 5.4, X-ray diffraction structure determination and analysis at 1.2-2.3 A resolution; Geobacter sulfurreducens [Seidel 2012]
- purified recombinnat His-tagged CcpA, sitting drop vapor diffusion, mixing of 0.001 ml 7.5 mg/ml dithionite-reduced protein solution with 0.001 ml of reservoir solution containing 26% w/v PEG 2000 monomethyl ether and 0.1 M bis-(2-hydroxyethyl)-amino-tris-(hydroxymethyl)methane, pH 5.0, equilibration against 0.2 ml of reserrvoir solution, 10% v/v (2R,3R)-butanediol as a cryoprotectant, X-ray diffraction structure determination and analysis; Shewanella oneidensis [Schuetz 2011]
- resolution 1.8 A; Nitrosomonas europaea [Shimizu 2001]
- resolution 2.4 A; Pseudomonas aeruginosa [Fulop 1995]
- sitting-drop vapor diffusion, 16% PEG 10000, 0.1 HEPES/NaOH, pH 7.4, 293K, wild-type enzyme, space group P1, 2.00 A resolution, mutant enzyme G94K/K97Q/R100I, space group P4321, 3.21 A resolution, mutant enzyme S134P/V135K, space group P21, 2.40 A resolution, mutant enzame S134P, space group P21, 2.40 A resolution; Geobacter sulfurreducens [Hoffmann 2009]
- structure of fluoride-inhibited enzyme; Saccharomyces cerevisiae [Edwards 1984]
- structure of NO-inhibited enzyme; Saccharomyces cerevisiae [Edward 1988]
- structures for mutants N184R, Y36A, W191F, N184R/W191F, Y36A/W191, FY36A/N184R, Y36A/N184R/W191F, Y36A/N184R/W191F-ascorbate complex, no major perturbations compared to the wild type protein; Saccharomyces cerevisiae [Murphy 2008]
- structures of the inactive oxidized and active mixed valence enzyme, model of the activation process; Paracoccus pantotrophus [Echalier 2006]
- the enzyme crystallizes in two different forms obtained at pH 4 and pH 5.3, corresponding to form IN, inactive, and OUT, active. In the form OUT, the calcium binding site is fully occupied by Ca2+, coordinated by seven ligands in a distorted pentagonal bipyramidal geometry, and four water molecules; Marinobacter nauticus [Dias 2004]
- under cryogenic conditions using synchrotron radiation; Pseudomonas stutzeri [Bonifacio 2003]
- with 24% PEG 600, 0.2 M imidazole malate pH 5.5, 20 mM dithiothreitol; Pseudomonas aeruginosa [Echalier 2008]
- with comercial kit; Saccharomyces cerevisiae [Guo 2004]

References:
[Foote 1983] Foote, N.; Thompson, A.C.; Barber, D.; Greenwood, C. Pseudomonas cytochrome C-551 peroxidase. A purification procedure and study of CO-binding kinetics (1983), Biochem. J., 209, 701-707.
[Takio 1980a] Takio, K.; Yonetani, T. Primary structure of yeast cytochrome c peroxidase. I. Chemical characterization of the polypeptide chain and of tryptic and chymotryptic peptides (1980), Arch. Biochem. Biophys., 203, 605-614.
[Coulson 1979] Coulson, A.F.W.; Oliver, R.I.C. Isolation and properties of cytochrome c peroxidase from Pseudomonas denitrificans (1979), Biochem. J., 181, 159-169.
[Tano 1977] Tano, T.; Sakai, K.; Sugio, T.; Imai, K. Purification and some properties of a ferrocytochrome c: hydrogen-peroxide oxidoreductase from Thiobacillus thiooxidans (1977), Agric. Biol. Chem., 41, 323-330.
[Yonetani 1976] Yonetani, T. Cytochrome C peroxidase (1976), The Enzymes, 3rd Ed. (Boyer, P. D. , ed. ), 13, 345-361.
[Yonetani 1966a] Yonetani, T.; Chance, B.; Kajiwara, S. Crystalline cytochrome c peroxidase and complex ES (1966), J. Biol. Chem., 241, 2981-2982.
[Yonetani 1965] Yonetani, T.; Ray, G.S. Studies on cytochrome c peroxidase. I. Purification and some properties (1965), J. Biol. Chem., 240, 4503-4508.
[Ellfork 1967] Ellfork, N. Cytochrome c peroxidase. 2. The size and shape of cytochrome c peroxidase of bakers yeast (1967), Acta Chem. Scand., 21, 1921-1924.
[Yonetani 1967] Yonetani, T. Studies on cytochrome c peroxidase. X. Crystalline apo-and reconstituted holoenzymes (1967), J. Biol. Chem., 242, 5008-5013.
[Soininen 1973] Soininen, R.; Ellfolk, N. Pseudomonas cytochrome c peroxidase. 8. The amino acid composition of the enzyme (1973), Acta Chem. Scand., 27, 2193-2198.
[Takio 1980b] Takio, K.; Titani, K.; Ericsson, L.H.; Yonetani, T. Primary structure of yeast cytochrome c peroxidase. II. The complete amino acid sequence (1980), Arch. Biochem. Biophys., 203, 615-629.
[Edward 1988] Edward, S.L.; Kraut, J.; Poulos, T.L. Crystal structure of nitric oxide inhibited cytochrome c peroxidase (1988), Biochemistry, 27, 8074-8081.
[Edwards 1984] Edwards, S.L.; Poulos, T.L.; Kraut, J. The crystal structure of fluoride-inhibited cytochrome c peroxidase (1984), J. Biol. Chem., 259, 12984-12988.
[Finzel 1984] Finzel, B.C.; Poulos, T.L.; Kraut, J. Crystal structure of yeast cytochrome c peroxidase refined at 1.7-A resolution (1984), J. Biol. Chem., 259, 13027-13036.
[Zahn 1997] Zahn, J.A.; Arciero, D.M.; Hooper, A.B.; Coats, J.R.; Dispirito, A.A. Cytochrome c peroxidase from Methylococcus capsulatus Bath (1997), Arch. Microbiol., 168, 362-372.
[Musah 1997] Musah, R.A.; Goodin, D.B. Introduction of novel substrate oxidation into cytochrome c peroxidase by cavity complementation: Oxidation of 2-aminothiazole and covalent modification of the enzyme (1997), Biochemistry, 36, 11665-11674.
[Vitello 1993] Vitello, L.B.; Erman, J.E.; Miller, M.A.; Wang, J.; Kraut, J. Effect of arginine-48 replacement on the reaction between cytochrome c peroxidase and hydrogen peroxide (1993), Biochemistry, 32, 9807-9818.
[Alves 1999] Alves, T.; Besson, S.; Duarte, L.C.; Pettigrew, G.W.; Girio, F.M.F.; Devreese, B.; Vandenberghe, I.; Van Beeumen, J.; Fauque, G.; Moura, I. A cytochrome c peroxidase from Pseudomonas nautica 617 active at high ionic strength: expression, purification and characterization (1999), Biochim. Biophys. Acta, 1434, 248-259.
[Arciero 1994] Arciero, D.M.; Hooper, A.B. A di-heme cytochrome c peroxidase from Nitrosomonas europaea catalytically active in both the oxidized and half-reduced states (1994), J. Biol. Chem., 269, 11878-11886.
[De Smet 2002] De Smet, L.; Leys, D.; Van Beeumen, J.J. Crystallization and preliminary X-ray diffraction analysis of cytochrome c peroxidase from the purple phototrophic bacterium Rhodobacter capsulatus (2002), Acta Crystallogr. Sect. D, 58, 522-523.
[Bonifacio 2003] Bonifacio, C.; Cunha, C.A.; Muller, A.; Timoteo, C.G.; Dias, J.M.; Moura, I.; Romao, M.J. Crystallization and preliminary X-ray diffraction analysis of the di-haem cytochrome c peroxidase from Pseudomonas stutzeri (2003), Acta Crystallogr. Sect. D, 59, 345-347.
[Echalier 2004] Echalier, A.; Goodhew, C.F.; Pettigrew, G.W.; Fulop, V. Crystallization and preliminary X-ray diffraction analysis of a dihaem cytochrome c peroxidase from Paracoccus denitrificans (2004), Acta Crystallogr. Sect. D, 60, 331-333.
[Turner 2003] Turner, S.; Reid, E.; Smith, H.; Cole, J. A novel cytochrome c peroxidase from Neisseria gonorrhoeae: a lipoprotein from a Gram-negative bacterium (2003), Biochem. J., 373, 865-873.
[Bidwai 2003] Bidwai, A.; Witt, M.; Foshay, M.; Vitello, L.B.; Satterlee, J.D.; Erman, J.E. Cyanide binding to cytochrome c peroxidase (H52L) (2003), Biochemistry, 42, 10764-10771.
[Pettigrew 2003] Pettigrew, G.W.; Goodhew, C.F.; Cooper, A.; Nutley, M.; Jumel, K.; Harding, S.E. The electron transfer complexes of cytochrome c peroxidase from Paracoccus denitrificans (2003), Biochemistry, 42, 2046-2055.
[Tsaprailis 2003] Tsaprailis, G.; English, A.M. Different pathways of radical translocation in yeast cytochrome c peroxidase and its W191F mutant on reaction with H(2)O(2) suggest an antioxidant role (2003), J. Biol. Inorg. Chem., 8, 248-255.
[Timoteo 2003] Timoteo, C.G.; Tavares, P.; Goodhew, C.F.; Duarte, L.C.; Jumel, K.; Girio, F.M.; Harding, S.; Pettigrew, G.W.; Moura, I. Ca2+ and the bacterial peroxidases: the cytochrome c peroxidase from Pseudomonas stutzeri (2003), J. Biol. Inorg. Chem., 8, 29-37.
[Guo 2004] Guo, M.; Bhaskar, B.; Li, H.; Barrows, T.P.; Poulos, T.L. Crystal structure and characterization of a cytochrome c peroxidase-cytochrome c site-specific cross-link (2004), Proc. Natl. Acad. Sci. USA, 101, 5940-5945.
[Dias 2004] Dias, J.M.; Alves, T.; Bonifacio, C.; Pereira, A.S.; Trincao, J.; Bourgeois, D.; Moura, I.; Romao, M.J. Structural basis for the mechanism of Ca(2+) activation of the di-heme cytochrome c peroxidase from Pseudomonas nautica 617 (2004), Structure, 12, 961-973.
[Goodhew 1990] Goodhew, C.F.; Wilson, I.B.; Hunter, D.J.; Pettigrew, G.W. The cellular location and specificity of bacterial cytochrome c peroxidases (1990), Biochem. J., 271, 707-712.
[Gilmour 1993] Gilmour, R.; Goodhew, C.F.; Pettigrew, G.W.; Prazeres, S.; Moura, I.; Moura, J.J. Spectroscopic characterization of cytochrome c peroxidase from Paracoccus denitrificans (1993), Biochem. J., 294, 745-752.
[Hu 1997] Hu, W.; Van Driessche, G.; Devreese, B.; Goodhew, C.F.; McGinnity, D.F.; Saunders, N.; Fulop, V.; Pettigrew, G.W.; Van Beeumen, J.J. Structural characterization of Paracoccus denitrificans cytochrome c peroxidase and assignment of the low and high potential heme sites (1997), Biochemistry, 36, 7958-7966.
[Shimizu 2001] Shimizu, H.; Schuller, D.J.; Lanzilotta, W.N.; Sundaramoorthy, M.; Arciero, D.M.; Hooper, A.B.; Poulos, T.L. Crystal structure of Nitrosomonas europaea cytochrome c peroxidase and the structural basis for ligand switching in bacterial di-heme peroxidases (2001), Biochemistry, 40, 13483-13490.
[Samyn 1995] Samyn, B.; Van Craenenbroeck, K.; De Smet, L.; Vandenberghe, I.; Pettigrew, G.; Van Beeumen, J. A reinvestigation of the covalent structure of Pseudomonas aeruginosa cytochrome c peroxidase (1995), FEBS Lett., 377, 145-149.
[Fulop 1993] Fulop, V.; Little, R. Crystallization and preliminary X-ray analysis of the di-haem cytochrome c peroxidase from Pseudomonas aeruginosa (1993), J. Mol. Biol., 232, 1208 - 1210.
[Fulop 1995] Fulop, V.; Ridout, C.J.; Greenwood, C.; Hajdu, J. Crystal structure of the di-haem cytochrome c peroxidase from Pseudomonas aeruginosa (1995), Structure, 3, 1225-1233.
[Karlsen 2005] Karlsen, O.A.; Kindingstad, L.; Angelskar, S.M.; Bruseth, L.J.; Straume, D.; Puntervoll, P.; Fjellbirkeland, A.; Lillehaug, J.R.; Jensen, H.B. Identification of a copper-repressible C-type heme protein of Methylococcus capsulatus (Bath). A member of a novel group of the bacterial di-heme cytochrome c peroxidase family of proteins (2005), FEBS J., 272, 6324-6335.
[De Smet 2006] De Smet, L.; Savvides, S.N.; Van Horen, E.; Pettigrew, G.; Van Beeumen, J.J. Structural and mutagenesis studies on the cytochrome c peroxidase from Rhodobacter capsulatus provide new insights into structure-function relationships of bacterial di-heme peroxidases (2006), J. Biol. Chem., 281, 4371-4379.
[Bhaskar 2005] Bhaskar, B.; Poulos, T.L. The 1.13-A structure of iron-free cytochrome c peroxidase (2005), J. Biol. Inorg. Chem., 10, 425-430.
[Pfister 2007] Pfister, T.D.; Mirarefi, A.Y.; Gengenbach, A.J.; Zhao, X.; Danstrom, C.; Conatser, N.; Gao, Y.G.; Robinson, H.; Zukoski, C.F.; Wang, A.H.; Lu, Y. Kinetic and crystallographic studies of a redesigned manganese-binding site in cytochrome c peroxidase (2007), J. Biol. Inorg. Chem., 12, 126-137.
[Echalier 2006] Echalier, A.; Goodhew, C.F.; Pettigrew, G.W.; Fueloep, V. Activation and catalysis of the di-heme cytochrome c peroxidase from Paracoccus pantotrophus (2006), Structure, 14, 107-117.
[Lee 2007] Lee, Y.; Boycheva, S.; Brittain, T.; Boyd, P.D. Intramolecular electron transfer in the dihaem cytochrome c peroxidase of Pseudomonas aeruginosa (2007), Chembiochem, 8, 1440-1446.
[Echalier 2008] Echalier, A.; Brittain, T.; Wright, J.; Boycheva, S.; Mortuza, G.B.; Fueloep, V.; Watmough, N.J. Redox-linked structural changes associated with the formation of a catalytically competent form of the diheme cytochrome c peroxidase from Pseudomonas aeruginosa (2008), Biochemistry, 47, 1947-1956.
[Pauleta 2008] Pauleta, S.R.; Lu, Y.; Goodhew, C.F.; Moura, I.; Pettigrew, G.W.; Shelnutt, J.A. Calcium-dependent heme structure in the reduced forms of the bacterial cytochrome c peroxidase from Paracoccus pantotrophus (2008), Biochemistry, 47, 5841-5850.
[Bingham-Ramos 2008] Bingham-Ramos, L.K.; Hendrixson, D.R. Characterization of two putative cytochrome c peroxidases of Campylobacter jejuni involved in promoting commensal colonization of poultry (2008), Infect. Immun., 76, 1105-1114.
[Metcalfe 2008] Metcalfe, C.; Macdonald, I.K.; Murphy, E.J.; Brown, K.A.; Raven, E.L.; Moody, P.C. The tuberculosis prodrug isoniazid bound to activating peroxidases (2008), J. Biol. Chem., 283, 6193-6200.
[de Sousa 2007] de Sousa, P.M.; Pauleta, S.R.; Goncalves, M.L.; Pettigrew, G.W.; Moura, I.; Dos Santos, M.M.; Moura, J.J. Mediated catalysis of Paracoccus pantotrophus cytochrome c peroxidase by P. pantotrophus pseudoazurin: kinetics of intermolecular electron transfer (2007), J. Biol. Inorg. Chem., 12, 691-698.
[Hsiao 2007] Hsiao, H.C.; Boycheva, S.; Watmough, N.J.; Brittain, T. Activation of the cytochrome c peroxidase of Pseudomonas aeruginosa. The role of a heme-linked protein loop: a mutagenesis study (2007), J. Inorg. Biochem., 101, 1133-1139.
[Murphy 2008] Murphy, E.J.; Metcalfe, C.L.; Basran, J.; Moody, P.C.; Raven, E.L. Engineering the substrate specificity and reactivity of a heme protein: creation of an ascorbate binding site in cytochrome c peroxidase (2008), Biochemistry, 47, 13933-13941.
[Hays Putnam 2009] Hays Putnam, A.M.; Lee, Y.T.; Goodin, D.B. Replacement of an electron transfer pathway in cytochrome c peroxidase with a surrogate peptide (2009), Biochemistry, 48, 1-3.
[Pipirou 2009] Pipirou, Z.; Guallar, V.; Basran, J.; Metcalfe, C.L.; Murphy, E.J.; Bottrill, A.R.; Mistry, S.C.; Raven, E.L. Peroxide-dependent formation of a covalent link between Trp51 and the heme in cytochrome c peroxidase (2009), Biochemistry, 48, 3593-3599.
[Foshay 2009] Foshay, M.C.; Vitello, L.B.; Erman, J.E. Relocation of the distal histidine in cytochrome c peroxidase: properties of CcP(W51H), CcP(W51H/H52W), and CcP(W51H/H52L) (2009), Biochemistry, 48, 5417-5425.
[Becker 2009] Becker, C.F.; Watmough, N.J.; Elliott, S.J. Electrochemical evidence for multiple peroxidatic heme states of the diheme cytochrome c peroxidase of Pseudomonas aeruginosa (2009), Biochemistry, 48, 87-95.
[Volkov 2009] Volkov, A.N.; Bashir, Q.; Worrall, J.A.; Ubbink, M. Binding hot spot in the weak protein complex of physiological redox partners yeast cytochrome C and cytochrome C peroxidase (2009), J. Mol. Biol., 385, 1003-1013.
[Hoffmann 2009] Hoffmann, M.; Seidel, J.; Einsle, O. CcpA from Geobacter sulfurreducens is a basic di-heme cytochrome c peroxidase (2009), J. Mol. Biol., 393, 951-965.
[Meharenna 2010] Meharenna, Y.T.; Doukov, T.; Li, H.; Soltis, S.M.; Poulos, T.L. Crystallographic and single-crystal spectral analysis of the peroxidase ferryl intermediate (2010), Biochemistry, 49, 2984-2986.
[Schuetz 2011] Schuetz, B.; Seidel, J.; Sturm, G.; Einsle, O.; Gescher, J. Investigation of the electron transport chain to and the catalytic activity of the diheme cytochrome c peroxidase CcpA of Shewanella oneidensis (2011), Appl. Environ. Microbiol., 77, 6172-6180.
[Seidel 2012] Seidel, J.; Hoffmann, M.; Ellis, K.E.; Seidel, A.; Spatzal, T.; Gerhardt, S.; Elliott, S.J.; Einsle, O. MacA is a second cytochrome c peroxidase of Geobacter sulfurreducens (2012), Biochemistry, 51, 2747-2756.
[Pulcu 2012] Pulcu, G.S.; Frato, K.E.; Gupta, R.; Hsu, H.R.; Levine, G.A.; Hendrich, M.P.; Elliott, S.J. The diheme cytochrome c peroxidase from Shewanella oneidensis requires reductive activation (2012), Biochemistry, 51, 974-985.
[Volkov 2013] Volkov, A.N.; Wohlkonig, A.; Soror, S.H.; van Nuland, N.A. Expression, purification, characterization, and solution nuclear magnetic resonance study of highly deuterated yeast cytochrome C peroxidase with enhanced solubility (2013), Biochemistry, 52, 2165-2175.
[Bidwai 2013] Bidwai, A.K.; Meyen, C.; Kilheeney, H.; Wroblewski, D.; Vitello, L.B.; Erman, J.E. Apolar distal pocket mutants of yeast cytochrome c peroxidase: hydrogen peroxide reactivity and cyanide binding of the TriAla, TriVal, and TriLeu variants (2013), Biochim. Biophys. Acta, 1834, 137-148.
[Erman 2013] Erman, J.E.; Kilheeney, H.; Bidwai, A.K.; Ayala, C.E.; Vitello, L.B. Peroxygenase activity of cytochrome c peroxidase and three apolar distal heme pocket mutants: hydroxylation of 1-methoxynaphthalene (2013), BMC Biochem., 14, 19.
[Martins 2013] Martins, D.; Kathiresan, M.; English, A.M. Cytochrome c peroxidase is a mitochondrial heme-based H2O2 sensor that modulates antioxidant defense (2013), Free Radic. Biol. Med., 65C, 541-551.
[Jasion 2012b] Jasion, V.S.; Doukov, T.; Pineda, S.H.; Li, H.; Poulos, T.L. Crystal structure of the Leishmania major peroxidase-cytochrome c complex (2012), Proc. Natl. Acad. Sci. USA, 109, 18390-18394.
[Sterckx 2014] Sterckx, Y.G.; Volkov, A.N. Cofactor-dependent structural and binding properties of yeast cytochrome C peroxidase (2014), Biochemistry, 53, 4526-4536 .
[Field 2017] Field, M.J.; Bains, R.K.; Warren, J.J. Using an artificial tryptophan "wire" in cytochrome c peroxidase for oxidation of organic substrates (2017), Dalton Trans., 46, 11078-11083 .